One subsystem of Published model iPP668, a genome-scale metabolic model of an organism that the file does not name: 33 reactions.
The model file names no subsystems; reactions are grouped by the subsystem or pathway that their identifiers have in BiGG, VMH, KEGG or MetaCyc, so a group may be only a fragment of its pathway.

- ala-L + atp + trnaala => alatrna + amp + ppi in the cytoplasm. Alanyl-tRNA synthetase (EC 6.1.1.7), no gene assigned.
- arg-L + atp + trnaarg => amp + argtrna + ppi in the cytoplasm. Arginyl-tRNA synthetase (EC 6.1.1.19), no gene assigned.
- arg-L + atp + trnaarg => amp + argtrna + ppi in the mitochondria. Arginyl tRNA synthetase  mitochondrial (EC 6.1.1.19), no gene assigned.
- asn-L + atp + trnaasn => amp + asntrna + ppi in the cytoplasm. Asparaginyl-tRNA synthetase (EC 6.1.1.22), no gene assigned.
- asn-L + atp + trnaasn => amp + asntrna + ppi in the mitochondria. Asparaginyl tRNA synthetase  miotchondrial (EC 6.1.1.22), no gene assigned.
- asp-L + atp + trnaasp => amp + asptrna + ppi in the cytoplasm. Aspartyl-tRNA synthetase (EC 6.1.1.12, 6.1.1.23), no gene assigned.
- asp-L + atp + trnaasp => amp + asptrna + ppi in the mitochondria. Aspartyl tRNA synthetase  mitochondrial (EC 6.1.1.12, 6.1.1.23), no gene assigned.
- atp + cys-L + trnacys => amp + cystrna + ppi in the cytoplasm. Cysteinyl-tRNA synthetase (EC 6.1.1.15, 6.1.1.16), no gene assigned.
- atp + gln-L + trnagln => amp + glntrna + ppi in the cytoplasm. Glutaminyl-tRNA synthetase (EC 6.1.1.18), no gene assigned.
- atp + gly + trnagly => amp + glytrna + ppi in the cytoplasm. Glycyl-tRNA synthetase (EC 6.1.1.14), no gene assigned.
- atp + his-L + trnahis => amp + histrna + ppi in the cytoplasm. Histidyl-tRNA synthetase (EC 6.1.1.21), no gene assigned.
- atp + his-L + trnahis => amp + histrna + ppi in the mitochondria. Histidyl tRNA synthetase  mitochondrial (EC 6.1.1.21), no gene assigned.
- atp + ile-L + trnaile => amp + iletrna + ppi in the cytoplasm. Isoleucyl-tRNA synthetase (EC 6.1.1.5), no gene assigned.
- atp + ile-L + trnaile => amp + iletrna + ppi in the mitochondria. Isoleucyl tRNA synthetase  mitochondrial (EC 6.1.1.5), no gene assigned.
- atp + leu-L + trnaleu => amp + leutrna + ppi in the cytoplasm. Leucyl-tRNA synthetase (EC 6.1.1.4), no gene assigned.
- atp + leu-L + trnaleu => amp + leutrna + ppi in the mitochondria. Leucyl tRNA synthetase  mitochondrial (EC 6.1.1.4), no gene assigned.
- atp + lys-L + trnalys => amp + lystrna + ppi in the cytoplasm. Lysyl-tRNA synthetase (EC 6.1.1.6), no gene assigned.
- atp + lys-L + trnalys => amp + lystrna + ppi in the mitochondria. Lysyl tRNA synthetase  mitochondrial (EC 6.1.1.6), no gene assigned.
- atp + met-L + trnamet => amp + mettrna + ppi in the cytoplasm. Methionyl-tRNA synthetase (EC 6.1.1.10), no gene assigned.
- atp + met-L + trnamet => amp + mettrna + ppi in the mitochondria. Methionyl tRNA synthetase  mitochondrial (EC 6.1.1.10), no gene assigned.
- 10fthf + mettrna => fmettrna + h + thf in the mitochondria. Methionyl tRNA formyltransferase  mitochondrial (EC 2.1.2.9), no gene assigned.
- atp + phe-L + trnaphe => amp + phetrna + ppi in the cytoplasm. Phenylalanyl-tRNA synthetase (EC 6.1.1.20), no gene assigned.
- atp + phe-L + trnaphe => amp + phetrna + ppi in the mitochondria. Phenylalanyl tRNA synthetase  mitochondrial (EC 6.1.1.20), no gene assigned.
- atp + pro-L + trnapro => amp + ppi + protrna in the cytoplasm. Prolyl-tRNA synthetase (EC 6.1.1.15), no gene assigned.
- atp + ser-L + trnaser => amp + ppi + sertrna in the cytoplasm. Seryl-tRNA synthetase (EC 6.1.1.11), no gene assigned.
- atp + thr-L + trnathr => amp + ppi + thrtrna in the cytoplasm. Threonyl-tRNA synthetase (EC 6.1.1.3), no gene assigned.
- atp + thr-L + trnathr => amp + ppi + thrtrna in the mitochondria. Threonyl tRNA synthetase  mitochondrial (EC 6.1.1.3), no gene assigned.
- atp + trnatrp + trp-L => amp + ppi + trptrna in the cytoplasm. Tryptophanyl-tRNA synthetase (EC 6.1.1.2), no gene assigned.
- atp + trnatrp + trp-L => amp + ppi + trptrna in the mitochondria. Tryptophanyl tRNA synthetase  mitochondrial (EC 6.1.1.2), no gene assigned.
- atp + trnatyr + tyr-L => amp + ppi + tyrtrna in the cytoplasm. Tyrosyl-tRNA synthetase (EC 6.1.1.1), no gene assigned.
- atp + trnatyr + tyr-L => amp + ppi + tyrtrna in the mitochondria. Tyrosyl tRNA synthetase  mitochondrial (EC 6.1.1.1), no gene assigned.
- atp + trnaval + val-L => amp + ppi + valtrna in the cytoplasm. Valyl-tRNA synthetase (EC 6.1.1.9), no gene assigned.
- atp + trnaval + val-L => amp + ppi + valtrna in the mitochondria. Valyl tRNA synthetase  mitochondrial (EC 6.1.1.9), no gene assigned.

Subsystem: tRNA charging